A glycan

Properties
Mass: 818.7 (Asn)
Composition: (Gal)2 (GlcNAc)1 (Neu5Ac)1 (Asn)1

This glycan is (Gal)2 (GlcNAc)1 (Neu5Ac)1 (Asn)1.
KEGG glycan G05795

Cross-references
CCSD
GlyTouCan: G34853GU
JCGGDB: JCGG-STR016723
